Left side:
- N-(9Z,12Z-octadecadienoyl)-ethanolamine [linoleoyl ethanolamide]: CHEBI:64032; formula C20H37NO2, charge 0; SMILES CCCCC/C=C\C/C=C\CCCCCCCC(=O)NCCO
- H2O [water]: CHEBI:15377; formula H2O, charge 0; SMILES O
Right side:
- ethanolamine [ethanolaminium(1+)]: CHEBI:57603; formula C2H8NO, charge 1; SMILES [NH3+]CCO
- (9Z,12Z)-octadecadienoate [linoleate]: CHEBI:30245; formula C18H31O2, charge -1; SMILES CCCCC/C=C\C/C=C\CCCCCCCC(=O)[O-]
Reaction SMILES (left to right): CCCCC/C=C\C/C=C\CCCCCCCC(=O)NCCO.[H]O[H]>>[NH3+]CCO.CCCCC/C=C\C/C=C\CCCCCCCC(=O)[O-]
Status: approved, chemically balanced.

Enzymes curated in Swiss-Prot (5 proteins, 5 organisms):
- Arabidopsis thaliana (Mouse-ear cress): FAAH, Fatty acid amide hydrolase (Q7XJJ7; physiological direction left-to-right; experimental; PMID:12824167, PMID:16624618, PMID:16738862, PMID:16880402)
- Caenorhabditis elegans: faah-1, Fatty acid amide hydrolase 1 (Q17449; physiological direction left-to-right; experimental; PMID:21562563)
- Medicago truncatula (Barrel medic) (Medicago tribuloides): FAAH, Fatty acid amide hydrolase (G7ISB0; physiological direction left-to-right; experimental; PMID:16624618)
- Oryza sativa subsp. japonica (Rice): FAAH, Fatty acid amide hydrolase (Q0JFH7; physiological direction left-to-right; experimental; PMID:16624618)
- Oryza sativa subsp. indica (Rice): FAAH, Fatty acid amide hydrolase (Q01N44; physiological direction left-to-right; by similarity)

Literature: PMID:12824167, PMID:21562563

These participants make up RHEA:35567: N-(9Z,12Z-octadecadienoyl)-ethanolamine + H2O = ethanolamine + (9Z,12Z)-octadecadienoate
Specific form of: an N-acylethanolamine + H2O = ethanolamine + a fatty acid (RHEA:39995)
